Candidate Homo sapiens genes, from OCR of the figure and alias matching: TRIM17, UBE2B, UBE2D2, UBE2E1, IFNG, RPN1, RPN2, ALB, APOE, EPN2, DBI, C4B, CS, MDH2, IDH3G, MDH1, AGL, B2M, TOLLIP, ABAT

Caption: Highly expressed proteins in zygotes. (A) Ubiquitination pathway proteins expressed in the zygote. The blue rectangles represent proteins that were identified by more than five spectrophotometry counts. The yellow rectangles represent proteins that were identified by fewer than five spectrophotometry counts. UBC is expressed much more abundantly in zygotes than in MII oocytes. (B) Proteasome complexes and several pathways involved in embryo development were expressed in the zygote. New metabolic pathways begin to be expressed in the zygote, which include the TCA (citrate cycle) pathway and fatty acid and glucan metabolic proteins.
Paper: Proteome of mouse oocytes at different developmental stages. Shufang Wang, et al. Proc Natl Acad Sci U S A. 2010 Oct 12;107(41):17639-17644. PMC2955136, Fig. 4
Pathway figure: Highly expressed proteins in zygotes
